DCAF11 (Homo sapiens): relations recorded in Comparative Toxicogenomics Database
Gene-to-gene relations here were derived automatically, often by joining two papers through a shared chemical. They need not mean that one gene acts on the other.

DCAF11 has its expression controlled by PPARA [PMID 19710929].
DCAF11 is affected by 17beta-estradiol [PMID 19167446]; CGP 52608 [PMID 28238834]; O-methyleugenol [PMID 32234424]; acrolein [PMID 32699268, 32845096]; aflatoxin B1 [PMID 20106945]; alpha-pinene [PMID 32699268]; aristolochic acid A [PMID 33212167]; benzo[a]pyrene [PMID 32234424]; benzo[e]pyrene [PMID 30157460]; bortezomib [PMID 20977926]; caffeine [PMID 35688186]; copper(II) sulfate [PMID 19549813]; cyclosporin A [PMID 20106945]; hydrogen peroxide [PMID 20044591, 21179406]; ivermectin [PMID 32959892]; methapyrilene [PMID 30157460]; ozone [PMID 32699268, 32845096, 35430440]; paracetamol [PMID 29067470, 33387578]; perfluorononanoic acid [PMID 32588087]; pirinixic acid [PMID 19710929]; rigosertib [PMID 22351695]; silicon dioxide [PMID 25351596, 25895662]; volatile organic compound [PMID 32699268].
DCAF11 is in a complex with RORA.